Adrenocortical Hormone Abnormalities in Men with Chronic Prostatitis/Chronic Pelvic Pain Syndrome
Adrenocortical Hormone Abnormalities in Men with Chronic Prostatitis/Chronic Pelvic Pain Syndrome. Jordan Dimitrakov, et al. Urology. ;71(2):261-266. PMC2390769, Figure 1

The first step in adrenal steroid synthesis is the combination of acetyl CoA and squalene to form cholesterol, which is then converted into pregnenolone. The enclosed area contains the core steroidogenic pathway utilized by the adrenal glands and gonads.21 : 21-hydroxylase (CYP21A2, P450c21); DHEA : dehydroepiandrostenedione; DHEAS : DHEA sulfate.

Possible Homo sapiens genes, matched automatically to the figure's text: CP, PLXNA3, CYP21A2
